O104-antigen biosynthesis alpha-1,4-galactosyltransferase
KEGG ortholog K23250
Symbol: wbwB

Pathways
- O-Antigen repeat unit biosynthesis (map00542)

Functional classification
- KEGG Orthology (KO) > Brite Hierarchies > Protein families: metabolism > Lipopolysaccharide biosynthesis proteins
- Lipopolysaccharide biosynthesis proteins > O-antigen repeat unit

Cross-references
- COG: COG0438
- CAZy: GT4

References
- Wang L et al. Sequence of the E. coli O104 antigen gene cluster and identification of O104 specific genes. Gene 270:231-6 (2001) doi:10.1016/S0378-1119(01)00471-1
- Czuchry D et al. Identification and biochemical characterization of WbwB, a novel UDP-Gal: Neu5Ac-R alpha1,4-galactosyltransferase from the intestinal pathogen Escherichia  coli serotype O104. Glycoconj J 35:65-76 (2018) doi:10.1007/s10719-017-9799-y
